EC 1.14.14.56: 1,8-cineole 2-exo-monooxygenase

Reaction catalysed:
- 1,8-cineole + reduced [NADPH--hemoprotein reductase] + O2 = 2-exo-hydroxy-1,8-cineole + oxidized [NADPH--hemoprotein reductase] + H2O + H(+)
Other names: CYP3A4
Comments:
- The mammalian enzyme, expressed in liver microsomes, performs a variety of oxidation reactions of structurally unrelated compounds, including stereoids, fatty acids, and xenobiotics. cf. EC 1.14.14.55, EC 1.14.14.57 and EC 1.14.14.73.
- Formerly EC 1.14.13.157.
Class: Oxidoreductases (EC 1.-.-.-) > Acting on paired donors, with incorporation or reduction of molecular oxygen. The oxygen incorporated need not be derived from O2 (EC 1.14.-.-) > With reduced flavin or flavoprotein as one donor, and incorporation of one atom of oxygen (EC 1.14.14.-)
Rhea reactions: 1,8-cineole + reduced [NADPH--hemoprotein reductase] + O2 = 2-exo-hydroxy-1,8-cineole + oxidized [NADPH--hemoprotein reductase] + H2O + H(+) (RHEA:32895)
Cofactors recorded on its proteins: heme (1)
Pathways recorded on its proteins:
- Steroid hormone biosynthesis (1)
- Cofactor metabolism; retinol metabolism (1)
- Steroid metabolism; cholesterol metabolism (1)
- Lipid metabolism; fatty acid metabolism (1)

Swiss-Prot proteins (1 in 1 organisms):
- Homo sapiens (Human): CYP3A4 (P08684)
